Candidate Homo sapiens genes, from OCR of the figure and alias matching: ADA, ACSL4, LPCAT3, GPX4, ATF4, STEAP3, SLC7A11, TF, DMP1, MAF

Caption: The mechanisms of ferroptosis in ischemic stroke. Following ischemic stroke, the BBB is disrupted, which allows Fe3+ in the blood to be released into cells through TF and TFR1, then stored in the endosome, where Fe3+ is converted into Fe2+ and transported to the cytoplasm by DMT1 with the cooperation of STEAP3. The excess Fe2+ generates ROS and participates in the synthesis of PUFA lipid peroxides (L-OOH), which can induce ferroptosis; System Xc− is simultaneously impaired, which inhibits cystine-glutamate exchange and reduces the generation of GSH and GPX4, thereby inhibiting lipid alcohol (L-OH) production, ultimately leading to ferroptosis. Additionally, the Nrf2 pathway can inhibit ferroptosis and alleviate ischemic stroke injury by inducing GSH, SLC7A11, and GPX4 transcription.
Paper: New insights in ferroptosis: Potential therapeutic targets for the treatment of ischemic stroke. Ziqing Wei, et al. Front Pharmacol. 2022;13:1020918. PMC9679292, F3
Pathway figure: New insights in ferroptosis: Potential therapeutic targets for the treatment of ischemic stroke
